# Eberconazole (INN)
KEGG drug D07882

Properties
* Formula: C18H14Cl2N2
* Exact mass: 328.0534
* Mol weight: 329.22

Efficacy
* Antifungal

Targets
* sterol 14alpha-demethylase

Class
* Antifungal
* DG01883  Imidazole antifungal

Classification
* Anatomical Therapeutic Chemical (ATC) classification > D DERMATOLOGICALS > D01 ANTIFUNGALS FOR DERMATOLOGICAL USE > D01A ANTIFUNGALS FOR TOPICAL USE > D01AC Imidazole and triazole derivatives > D01AC17 Eberconazole
* Drug groups > Antifungal > DG01883  Imidazole antifungal > DG00372  Eberconazole
* Antimicrobials > Antifungals > Ergosterol biosynthesis inhibitor > Imidazole

Comment
* Imidazole derivative
* ATC code: D01AC17
* Chemical structure group: DG00372

Cross-references
* CAS: 128326-82-9
* PubChem: 96024578
* ChEBI: 82862
* LigandBox: D07882
* J-GLOBAL: J561.979C
